Relations of Homo sapiens 3,4-dihydroxyphenylethyleneglycol in Recon X, through Pathway Commons
These relations were computed from reaction records, so a cited paper may support only one of the underlying steps.

3,4-dihydroxyphenylethyleneglycol is produced from 3,4-dihydroxymandelaldehyde [PMID 3466164].
3,4-dihydroxyphenylethyleneglycol is used to produce 3,4-dihydroxymandelaldehyde [PMID 3466164].